The metabolic pathway for vitamin D
Vitamin D: Metabolism. Sylvia Christakos, et al. Endocrinol Metab Clin North Am. ;39(2):243-253. PMC2879391, F1
